# UxuR regulon

Organism: Salmonella typhimurium LT2
Source: RegPrecise 3
Regulator type: Transcription factor
Regulation mode: repressor
Size: 9 genes in 4 operons
Method: comparative genomics reconstruction; positions are relative to the first gene's start codon

Regulated operons:
- uxuA-uxuB-uxaC2. Sites: AAATTGGTTGACCAATCA at -336 (score 5.6); GATTTGGTTAGCCAATTT at -149 (score 5.2). Genes: uxuA (STM3135): Mannonate dehydratase (EC 4.2.1.8); uxuB (STM3136): D-mannonate oxidoreductase (EC 1.1.1.57); uxaC2 (STM3137): Uronate isomerase (EC 5.3.1.12).
- exuT2. Sites: AAATTGGCTAACCAAATC at -273 (score 5.2); TGATTGGTCAACCAATTT at -86 (score 5.3). Genes: exuT2 (STM3134): D-glucuronate transporter.
- uxuR. Sites: ATATTGGTAAACCAATAT at -231 (score 5.9); TTGTTGGTTGACCAGTTT at -106 (score 5.1). Genes: uxuR (STM4507): D-glucuronate repressor, GntR family.
- STM3083-yjjN-STM3081-STM3080. Site: GAATTGGTAAACAAAACA at -34 (score 4.4). Genes: STM3083: putative dehydrogenase; yjjN (STM3082): L-galactonate oxidoreductase; STM3081: putative malate/L-lactate dehydrogenase; STM3080: putative mannitol dehydrogenase.

Biological process: Glucuronate utilization
Effector: Glucuronate
Regulator family: GntR/Others
Regulator locus tag: STM4507
Regulog: UxuR - Enterobacteriales
